Type: protein
Organism: Homo sapiens

Targets:
1. [this protein] up-regulates the activity of GNAI1 by binding. PMID 31160049
2. [this protein] up-regulates the activity of GNAI3 by binding. PMID 31160049
3. [this protein] up-regulates the activity of GNAO1 by binding. PMID 31160049, PMID 37742189
4. [this protein] up-regulates the activity of GNAZ by binding. PMID 31160049
5. [this protein] up-regulates the activity of GNB5 by binding. PMID 21303898

Regulator: DRD3
Identifier: P35462
Protein name: Dopamine receptor D3